Possible Homo sapiens genes, matched automatically to the figure's text: PTEN, MTOR, RICTOR, PDK1, PI3, EIF2A

Caption: Canonical PTEN pathway depicting PI3K/AKT/mTOR and MAPK/ERK signaling
Paper: Cross-level analysis of molecular and neurobehavioral function in a prospective series of patients with germline heterozygous PTEN mutations with and without autism. Thomas W. Frazier, et al. Mol Autism. 2021;12:5. PMC7841880, F1
Pathway figure: Canonical PTEN pathway depicting PI3K/AKT/mTOR and MAPK/ERK signaling
